MNXR205597: reaction in the MetaNetX namespace

Reaction: 1-phosphatidyl-1D-myo-inositol 3,5-bisphosphate(5-) (MNXM1564051) + ATP (MNXM3) = ADP (MNXM40333) + Phosphatidylinositol-3,4,5-trisphosphate (MNXM726368)
Not balanced or not checked.
Compounds:
- 1-phosphatidyl-1D-myo-inositol 3,5-bisphosphate(5-) (MNXM1564051; vmhM:pail35p_hs), C11H14O19P3*2, charge -5, SMILES [*]C(=O)OC[C@H](COP(=O)([O-])O[C@@H]1[C@H](O)[C@H](OP(=O)([O-])[O-])[C@@H](O)[C@H](OP(=O)([O-])[O-])[C@H]1O)OC([*])=O
- ATP (MNXM3; chebi:30616), C10H12N5O13P3, charge -4, SMILES NC1=NC=NC2=C1N=CN2[C@@H]1O[C@H](COP(=O)([O-])OP(=O)([O-])OP(=O)([O-])[O-])[C@@H](O)[C@H]1O
- ADP (MNXM40333; chebi:456216), C10H12N5O10P2, charge -3, SMILES NC1=NC=NC2=C1N=CN2[C@@H]1O[C@H](COP(=O)([O-])OP(=O)([O-])[O-])[C@@H](O)[C@H]1O
- Phosphatidylinositol-3,4,5-trisphosphate (MNXM726368; hmdb:HMDB0004249), C12H24O22P4, charge 0, SMILES CC(=O)OC(COP(=O)(O)O[C@H]1[C@H](O)[C@@H](OP(=O)(O)O)[C@H](OP(=O)(O)O)[C@@H](OP(=O)(O)O)[C@H]1O)OC(C)=O

The same reaction in each source database:
- VMH HMR_6595: ATP + 1-phosphatidyl-1D-myo-inositol 3,5-bisphosphate(5-) => h + ADP + 1-phosphatidyl-1D-myo-inositol 3,4,5-trisphosphate(7-)
- VMH RE1957G: ATP + 1-phosphatidyl-1D-myo-inositol 3,5-bisphosphate(5-) => h + ADP + 1-phosphatidyl-1D-myo-inositol 3,4,5-trisphosphate(7-)
- VMH RE1957R: ATP + 1-phosphatidyl-1D-myo-inositol 3,5-bisphosphate(5-) => ADP + h + 1-phosphatidyl-1D-myo-inositol 3,4,5-trisphosphate(7-)
